A pathway in Homo sapiens.

Interactions (the order is not curated; it follows the arrows of the diagram):
1. SMC3 is converted to SMC3 (catalysed by ESCO1:ESCO2 complex; PMID 22101327)
2. SMC3 is converted to SMC3 (catalysed by HDAC8; PMID 22885700)
3. Sororin (CDCA5) binds PDS5A:PDS5B complex
4. PDS5A:PDS5B complex leads to RAD21 (PMID 26923589)
5. SMC1A -- RAD21
6. PDS5B:WAPL:PDS5A complex leads to STAG2
7. PDS5A leads to RAD21
8. Sororin (CDCA5) binds Sororin (CDCA5) (catalysed by CDK1, Aurora kinase B (AURKB); PMID 23901111)
9. Sororin (CDCA5) leads to PDS5B (dashed line)
10. WAPL binds PDS5B:PDS5A complex (PMID 23901111)
11. STAG2 is converted to STAG2 (catalysed by PLK1; PMID 15737063)
12. SMC3 -- RAD21
13. Sororin (CDCA5) is converted to Sororin (CDCA5) (catalysed by SGO1; PMID 23901111)
14. Sororin (CDCA5) binds PDS5B:PDS5A complex
15. PDS5B:PDS5A complex leads to RAD21
16. Securin (PTTG1) inhibits Separin (ESPL1) (dashed line)
17. Securin (PTTG1) is converted to degradation (catalysed by APC)
18. Separin (ESPL1) cleaves RAD21
19. PPP2R1A:PPP2R5C:PPP2R5B:PPP2R5A:PPP2CB:PPP2CA:PPP2R5E:PTPA:PPP2R1B:PPP2R5D complex binds SGO1 (PMID 32451529)
20. SMC3 modifies SMC3 (catalysed by ESCO2:ESCO1 complex)
21. SMC3 modifies SMC3 (catalysed by HDAC8)
22. REC8 -- SMC1B
23. Separin (ESPL1) cleaves REC8 (PMID 30479058)
24. REC8 modifies REC8 (catalysed by Unknown; PMID 30479058)
25. REC8 modifies REC8 (catalysed by SGO2:PPP2R1A:PPP2R5C:PPP2R5B:PPP2R5A:PPP2CB:PPP2CA:PPP2R5E:PTPA:PPP2R1B:PPP2R5D complex; PMID 30479058)
26. REC8 is converted to REC8 (catalysed by Unknown; PMID 30479058)

Also drawn, without a connecting line: STAG2; SMC1A; SMC3; RAD21; STAG3

Genes and proteins (34): PPP2R1A, PPP2R5C, PPP2R5B, PPP2R5A, PPP2CB, PPP2CA, PPP2R5E, PTPA, PPP2R1B, PPP2R5D, CDCA5, SMC3, PDS5B, SMC1A, STAG2, HDAC8, ESPL1, APC, CDK1, PTTG1, RAD21, SGO1, PDS5A, WAPL, NIPBL, MAU2, ESCO1, ESCO2, PLK1, AURKB, SGO2, REC8, SMC1B, STAG3

Pathway name: Cohesin complex - Cornelia de Lange syndrome
Homo sapiens pathway, WikiPathways WP5117
Classified as: Cornelia de Lange syndrome; disease pathway

Cohesin complex workings during mitotic and meiotic cell cycles.

Diagram labels: Mitotic Chromosome Cohesion; Chromatid 1; Prophase/Metaphase; Telophase/G1 phase; Chromatid 2; S/G2 phase; WAPL binding to PDS5 activates removal of cohesin; Centromere cohesin; Legend; Chromatid; SMC1A; SMC3; Metaphase/Anaphase; Meiotic Chromosome Cohesion; Metaphase I; Anaphase I at chromatid arms; Anaphase I at centromeres; SMC1B; Anaphase II; Metaphase II
Notes on components:
- REC8: Phosphorylation of REC8 makes it more susceptible to separase cleavage
References:
- Gabriela Whelan et al. (2011) Cohesin acetyltransferase Esco2 is a cell viability factor and is required for cohesion in pericentric heterochromatin https://www.ncbi.nlm.nih.gov/pmc/articles/PMC3252581/. PMID 22101327
- Hauf S et al. (2005) Dissociation of Cohesin from Chromosome Arms and Loss of Arm Cohesion during Early Mitosis Depends on Phosphorylation of SA2 https://www.ncbi.nlm.nih.gov/pmc/articles/PMC1054881/. PMID 15737063
- Liu J et al. (2009) Cornelia de Lange syndrome, cohesin, and beyond https://www.ncbi.nlm.nih.gov/pmc/articles/PMC2853897/. PMID 19793304
- Muir KW et al. (2016) Structure of the Pds5-Scc1 Complex and Implications for Cohesin Function https://pubmed.ncbi.nlm.nih.gov/26923589/. PMID 26923589
- Zhang Q et al. (2020) Functioning mechanisms of Shugoshin-1 in centromeric cohesion during mitosis. Essays Biochem. PMID 32451529
- Al-Jomah N et al. (2020) Pds5A and Pds5B Display Non-redundant Functions in Mitosis and Their Loss Triggers Chk1 Activation https://www.ncbi.nlm.nih.gov/pmc/articles/PMC7372117/. PMID 32760717
- Tomoko Nishiyama et al. (2013) Aurora B and Cdk1 mediate Wapl activation and release of acetylated cohesin from chromosomes by phosphorylating Sororin https://pubmed.ncbi.nlm.nih.gov/23901111/. PMID 23901111
- Deardorff MA et al. (2012) HDAC8 mutations in Cornelia de Lange syndrome affect the cohesin acetylation cycle. Nature. PMID 22885700
- Ishiguro KI (2019) The cohesin complex in mammalian meiosis. Genes Cells. PMID 30479058